Fatty acid elongation in Escherichia coli
Subsystem of Escherichia_coli_MG1655_HMOs (BioModels MODEL2405300001), a genome-scale metabolic model of Escherichia coli. It holds 23 reactions and 6 genes.
The model assigns no subsystems; reactions are grouped by the KEGG pathway of their KEGG reaction, so a group may be only a fragment of its pathway.

1. Acetyl-CoA C-acyltransferase (butanoyl-CoA) (r), EC 2.3.1.16, 2.3.1.9
   Acetyl-CoA + Butanoyl-CoA <-> 3-Oxohexanoyl-CoA + Coenzyme A  (cytosol)
   Genes: NP_416844.1 or YP_026272.1

2. 3-hydroxyacyl-CoA dehydrogenase (3-oxohexanoyl-CoA), EC 1.1.1.211, 1.1.1.35
   3-Oxohexanoyl-CoA + H+ + Nicotinamide adenine dinucleotide - reduced <-> (S)-3-Hydroxyhexanoyl-CoA + Nicotinamide adenine dinucleotide  (cytosol)
   Genes: NP_416843.1 or NP_418288.1

3. 3-hydroxyacyl-CoA dehydratase (3-hydroxyhexanoyl-CoA), EC 4.2.1.17, 4.2.1.74
   (S)-3-Hydroxyhexanoyl-CoA <-> H2O + Trans-Hex-2-enoyl-CoA  (cytosol)
   Genes: NP_416843.1 or NP_418288.1

4. 3-hydroxyacyl-CoA dehydrogenase (3-oxohexanoyl-CoA), EC 1.1.1.211, 1.1.1.35
   (S)-3-Hydroxyhexanoyl-CoA + Nicotinamide adenine dinucleotide -> 3-Oxohexanoyl-CoA + H+ + Nicotinamide adenine dinucleotide - reduced  (cytosol)
   Genes: NP_416843.1 or NP_418288.1

5. Acetyl-CoA C-acyltransferase (octanoyl-CoA) (r), EC 2.3.1.16, 2.3.1.9
   Acetyl-CoA + Octanoyl-CoA (n-C8:0CoA) <-> 3-Oxodecanoyl-CoA + Coenzyme A  (cytosol)
   Genes: NP_416844.1 or YP_026272.1

6. 3-hydroxyacyl-CoA dehydrogenase (3-oxodecanoyl-CoA), EC 1.1.1.211, 1.1.1.35
   3-Oxodecanoyl-CoA + H+ + Nicotinamide adenine dinucleotide - reduced <-> (S)-3-Hydroxydecanoyl-CoA + Nicotinamide adenine dinucleotide  (cytosol)
   Genes: NP_416843.1 or NP_418288.1

7. 3-hydroxyacyl-CoA dehydratase (3-hydroxydecanoyl-CoA), EC 4.2.1.17, 4.2.1.74
   (S)-3-Hydroxydecanoyl-CoA <-> Trans-Dec-2-enoyl-CoA + H2O  (cytosol)
   Genes: NP_416843.1 or NP_418288.1

8. 3-hydroxyacyl-CoA dehydrogenase (3-oxodecanoyl-CoA), EC 1.1.1.211, 1.1.1.35
   (S)-3-Hydroxydecanoyl-CoA + Nicotinamide adenine dinucleotide -> 3-Oxodecanoyl-CoA + H+ + Nicotinamide adenine dinucleotide - reduced  (cytosol)
   Genes: NP_416843.1 or NP_418288.1

9. Acetyl-CoA C-acyltransferase (dodecanoyl-CoA) (r), EC 2.3.1.16, 2.3.1.9
   Acetyl-CoA + Dodecanoyl-CoA (n-C12:0CoA) <-> 3-Oxotetradecanoyl-CoA + Coenzyme A  (cytosol)
   Genes: NP_416844.1 or YP_026272.1

10. 3-hydroxyacyl-CoA dehydrogenase (3-oxotetradecanoyl-CoA), EC 1.1.1.211, 1.1.1.35
   3-Oxotetradecanoyl-CoA + H+ + Nicotinamide adenine dinucleotide - reduced <-> (S)-3-Hydroxytetradecanoyl-CoA + Nicotinamide adenine dinucleotide  (cytosol)
   Genes: NP_416843.1 or NP_418288.1

11. 3-hydroxyacyl-CoA dehydratase (3-hydroxytetradecanoyl-CoA), EC 4.2.1.17, 4.2.1.74
   (S)-3-Hydroxytetradecanoyl-CoA <-> H2O + Trans-Tetradec-2-enoyl-CoA  (cytosol)
   Genes: NP_416843.1 or NP_418288.1

12. 3-hydroxyacyl-CoA dehydrogenase (3-oxotetradecanoyl-CoA), EC 1.1.1.211, 1.1.1.35
   (S)-3-Hydroxytetradecanoyl-CoA + Nicotinamide adenine dinucleotide -> 3-Oxotetradecanoyl-CoA + H+ + Nicotinamide adenine dinucleotide - reduced  (cytosol)
   Genes: NP_416843.1 or NP_418288.1

13. Acetyl-CoA C-acyltransferase (tetradecanoyl-CoA) (r), EC 2.3.1.155, 2.3.1.16, 2.3.1.9
   Acetyl-CoA + Tetradecanoyl-CoA (n-C14:0CoA) <-> 3-Oxohexadecanoyl-CoA + Coenzyme A  (cytosol)
   Genes: NP_416844.1 or YP_026272.1

14. 3-hydroxyacyl-CoA dehydrogenase (3-oxohexadecanoyl-CoA), EC 1.1.1.211, 1.1.1.35
   3-Oxohexadecanoyl-CoA + H+ + Nicotinamide adenine dinucleotide - reduced <-> (S)-3-Hydroxyhexadecanoyl-CoA + Nicotinamide adenine dinucleotide  (cytosol)
   Genes: NP_416843.1 or NP_418288.1

15. 3-hydroxyacyl-CoA dehydratase (3-hydroxyhexadecanoyl-CoA), EC 4.2.1.17, 4.2.1.74
   (S)-3-Hydroxyhexadecanoyl-CoA <-> H2O + Trans-Hexadec-2-enoyl-CoA  (cytosol)
   Genes: NP_416843.1 or NP_418288.1

16. 3-hydroxyacyl-CoA dehydrogenase (3-oxohexadecanoyl-CoA), EC 1.1.1.211, 1.1.1.35
   (S)-3-Hydroxyhexadecanoyl-CoA + Nicotinamide adenine dinucleotide -> 3-Oxohexadecanoyl-CoA + H+ + Nicotinamide adenine dinucleotide - reduced  (cytosol)
   Genes: NP_416843.1 or NP_418288.1

17. Fatty-acid-CoA thioesterase (hexadecanoate), EC 3.1.2.2, 3.1.2.22
   H2O + Palmitoyl-CoA (n-C16:0CoA) -> Coenzyme A + H+ + Hexadecanoate (n-C16:0)  (cytosol)
   Genes: NP_414986.1 or NP_415769.1

18. 3-hydroxyacyl-CoA dehydratase (3-hydroxyoctanoyl-CoA), EC 4.2.1.17, 4.2.1.74
   (S)-3-Hydroxyoctanoyl-CoA <-> H2O + Trans-Oct-2-enoyl-CoA  (cytosol)
   Genes: NP_416843.1 or NP_418288.1

19. 3-hydroxyacyl-CoA dehydratase (3-hydroxydodecanoyl-CoA), EC 4.2.1.17, 4.2.1.74
   (S)-3-Hydroxydodecanoyl-CoA <-> Trans-Dodec-2-enoyl-CoA + H2O  (cytosol)
   Genes: NP_416843.1 or NP_418288.1

20. 3-hydroxyacyl-CoA dehydrogenase (3-oxooctanoyl-CoA), EC 1.1.1.211, 1.1.1.35
   3-Oxooctanoyl-CoA + H+ + Nicotinamide adenine dinucleotide - reduced <-> (S)-3-Hydroxyoctanoyl-CoA + Nicotinamide adenine dinucleotide  (cytosol)
   Genes: NP_416843.1 or NP_418288.1

21. 3-hydroxyacyl-CoA dehydrogenase (3-oxooctanoyl-CoA), EC 1.1.1.211, 1.1.1.35
   (S)-3-Hydroxyoctanoyl-CoA + Nicotinamide adenine dinucleotide -> 3-Oxooctanoyl-CoA + H+ + Nicotinamide adenine dinucleotide - reduced  (cytosol)
   Genes: NP_416843.1 or NP_418288.1

22. 3-hydroxyacyl-CoA dehydrogenase (3-oxododecanoyl-CoA), EC 1.1.1.211, 1.1.1.35
   3-Oxododecanoyl-CoA + H+ + Nicotinamide adenine dinucleotide - reduced <-> (S)-3-Hydroxydodecanoyl-CoA + Nicotinamide adenine dinucleotide  (cytosol)
   Genes: NP_416843.1 or NP_418288.1

23. 3-hydroxyacyl-CoA dehydrogenase (3-oxododecanoyl-CoA), EC 1.1.1.211, 1.1.1.35
   (S)-3-Hydroxydodecanoyl-CoA + Nicotinamide adenine dinucleotide -> 3-Oxododecanoyl-CoA + H+ + Nicotinamide adenine dinucleotide - reduced  (cytosol)
   Genes: NP_416843.1 or NP_418288.1

Genes: NP_416844.1, YP_026272.1, NP_416843.1, NP_418288.1, NP_414986.1, NP_415769.1